MYH3: pathway-derived functional interactions
Reactome functional interaction network. Organism: Homo sapiens.

- MYH3 acts on [catalysis, same complex, shared input] ACTN2, ACTN3, DES, DMD, MYBPC1, MYBPC2, MYBPC3, NEB, TCAP, TMOD1, TNNC1, TNNC2, TNNI1, TNNI2, TNNI3, TNNT1, TNNT2, TNNT3, TPM1, TPM2, TPM3, TPM4, TTN, VIM.
- MYH3 acts on and is acted on by [catalysis, same complex, shared input] MYL1, MYL2, MYL3, MYL4.
- MYH3 acts on and is acted on by [catalysis, shared input] MYH6, MYH8.
- MYH3 is acted on by [catalysis] NFATC1, NFATC2, NFATC3, NFATC4.
- MYH3 is acted on by [expression control] EP300, SRF.
- MYH3 is functionally linked, without direction, to [same complex, shared input] ACTA1, ACTA2, ACTB, ACTBL2, ACTC1, ACTG1, ACTG2, ACTR1A, ACTR1B.